Organism: Shewanella sp ANA-3
Source: RegPrecise 3
Regulator type: Transcription factor
Regulation mode: activator
Size: 12 genes in 2 operons
Method: comparative genomics reconstruction; positions are relative to the first gene's start codon

Regulated operons:
Operon merT-merP-merC-merA-PF00563-merD
  Site: ACTCCGTACATCGGTACGGAGA at -61 (score 6.1)
  merT (Shewana3_4314): Mercury uptake inner membane protein
  merP (Shewana3_4313): Periplasmic mercury(+2) binding protein
  merC (Shewana3_4312): Mercury uptake inner membane protein
  merA (Shewana3_4311): Mercuric ion reductase (EC 1.16.1.1)
  PF00563 (Shewana3_4310): diguanylate cyclase/phosphodiesterase (GGDEF & EAL domains) with PAS/PAC sensor(s)
  merD (Shewana3_4309): Mercuric resistance operon coregulator
Operon merT2-merP2-merC2-merA2-merD2-merE2
  Site: ACTCCGTACATAACTACGGAAG at -63 (score 6.3)
  merT2 (Shewana3_4342): Mercury uptake inner membane protein
  merP2 (Shewana3_4343): Periplasmic mercury (+2) binding protein
  merC2 (Shewana3_4344): Mercury uptake inner membane protein
  merA2 (Shewana3_4345): Mercuric ion reductase (EC 1.16.1.1)
  merD2 (Shewana3_4346): Mercuric resistance operon coregulator
  merE2 (Shewana3_4347): Putative mercury resistance protein

Regulon: MerR regulon
Biological process: Mercury resistance
Effector: Mercury ion, (Hg2+)
Regulator family: MerR
Regulator locus tag: Shewana3_4341, Shewana3_4315
Regulog: MerR - Shewanellaceae
